CellML model, repository biosimulations/biosimulations-physiome: Guyton Model: Atrial Natriuretic Peptide

Publication: PMID 4334846

This CellML model has been validated. Due to the differences between procedural code (in this case C-code) and declarative languages (CellML), some aspects of the original model were not able to be encapsulated by the CellML model (such as the damping of variables). This may effect the transient behaviour of the model, however the steady-state behaviour would remain the same. The equations in this file and the steady-state output from the model conform to the results from the MODSIM program.
Arthur Guyton (1919-2003) was an American physiologist who became famous for his 1950s experiments in which he studied the physiology of cardiac output and its relationship with the peripheral circulation. The results of these experiments challenged the conventional wisdom that it was the heart itself that controlled cardiac output. Instead Guyton demonstrated that it was the need of the body tissues for oxygen which was the real regulator of cardiac output. The "Guyton Curves" describe the relationship between right atrial pressures and cardiac output, and they form a foundation for understanding the physiology of circulation.
The Guyton model of fluid, electrolyte, and circulatory regulation is an extensive mathematical model of human circulatory physiology, capable of simulating a variety of experimental conditions, and contains a number of linked subsystems relating to circulation and its neuroendocrine control.
This is a CellML translation of the Guyton model of the regulation of the circulatory system. The complete model consists of separate modules each of which characterise a separate physiological subsystems. The Circulation Dynamics is the primary system, to which other modules/blocks are connected. The other modules characterise the dynamics of the kidney, electrolytes and cell water, thirst and drinking, hormone regulation, autonomic regulation, cardiovascular system etc, and these feedback on the central circulation model. The CellML code in these modules is based on the C code from the programme C-MODSIM created by Dr Jean-Pierre Montani.
This particular CellML model describes the control of atrial natriuretic peptide secretion by the left and right atria of the heart. It also calculates a multiplier factor for controlling the resistance of the afferent arterioles (AAR) of the kidneys.
There are several publications referring to the Guyton model. One of these papers is cited below:
Circulation: Overall Regulation, A.C. Guyton, T.G. Coleman, and H.J. Granger, 1972, Annual Review of Physiology , 34, 13-44. PubMed ID: 4334846

Component atrial_natriuretic_peptide
  values: PLA = 2 mmHg, PRA = 0.00852183 mmHg
Component total_ANP_secreted
  ANPL = {0 if (PLA - 1) * 1 < 0; otherwise (PLA - 1) * 1}
  ANPR2 = {0 if (PRA + 1) * 2 < 0; otherwise (PRA + 1) * 2}
  ANP = (ANPL + ANPR2) / 3
Component ANP_into_circulation
  ANP1 = {ANPKNS if ANPKNS > 0; otherwise ANP + ANPINF}
Component ANP_in_plasma
  values: ANPC = 1
  d(ANPC)/dtime = (ANP1 - ANPC) / ANPTC
Component ANP_effect_on_renal_afferent_arteriolar_resistance
  ANPX1 = ANPXUL - ANPXUL / (0.555556 * (1 + ANPC))
  ANPX = {-1 if ANPX1 < -1; otherwise ANPX1}
Component parameter_values
  values: ANPKNS = 0, ANPINF = 0, ANPTC = 4 minute, ANPXUL = 10